Regulon: PcaR regulon
Organism: Corynebacterium glutamicum ATCC 13032
Source: RegPrecise 3
Regulator type: Transcription factor
Regulation mode: repressor
Size: 12 genes in 4 operons
Method: comparative genomics reconstruction; positions are relative to the first gene's start codon
Biological process: Protocatechuate degradation
Regulator family: IclR
Regulator locus tag: cg2624
Regulog: PcaR - Corynebacteriaceae

Regulated operons:
Operon pcaI-pcaJ
  Site: GTTCGCATTGCGAAC at -45 (score 5.9)
  pcaI (cg2623): 3-oxoadipate CoA-transferase subunit A (EC 2.8.3.6)
  pcaJ (cg2622): 3-oxoadipate CoA-transferase subunit B (EC 2.8.3.6)
Operon pcaH-pcaG-pcaB-pcaC
  Site: GTTCGCCCCGCGAAC at -81 (score 5.7)
  pcaH (cg2631): Protocatechuate 3,4-dioxygenase beta chain (EC 1.13.11.3)
  pcaG (cg2630): Protocatechuate 3,4-dioxygenase alpha chain (EC 1.13.11.3)
  pcaB (cg2629): 3-carboxy-cis,cis-muconate cycloisomerase (EC 5.5.1.2)
  pcaC (cg2628): 4-carboxymuconolactone decarboxylase (EC 4.1.1.44)
Operon pcaR-pcaF-pcaL-pcaO
  Site: GTTCGCAATGCGAAC at -34 (score 6.1)
  pcaR (cg2624): Protocoatechuate utilization transription regulator PcaR, IclR family
  pcaF (cg2625): Acetyl-CoA C-acyltransferase (EC 2.3.1.16)
  pcaL (cg2626): Beta-ketoadipate enol-lactone hydrolase (EC 3.1.1.24)
  pcaO (cg2627): Protocoatechuate utilization transription regulator PcaO, LuxR family
Operon pobA-pcaK
  Site: GTTCGCAAGGCGAAC at -119 (score 5.8)
  pobA (cg1226): Hydroxybenzoate hydroxylase (EC 1.14.13.2)
  pcaK (cg1225): 4-hydroxybenzoate transporter
